MNXR110502: L-proline:[peptidyl-carrier protein] ligase (AMP-forming)

Reaction: L-proline (MNXM114) + Peptidyl-carrier protein (MNXM162583) + ATP (MNXM3) = diphosphate (MNXM11) + AMP (MNXM728294) + L-Prolyl-[pcp] (MNXM7482)
Not balanced or not checked.
EC numbers: 6.2.1.53 (L-proline--[L-prolyl-carrier protein] ligase)

The same reaction in each source database:
- KEGG R06746 (L-proline:[peptidyl-carrier protein] ligase (AMP-forming)): L-Proline + Peptidyl-carrier protein + ATP <=> L-Prolyl-[pcp] + AMP + Diphosphate
